Cetn3 (MGI:MGI:1097706)
Organism: Mus musculus
Type: Gene Ontology causal activity model

Annotated activities:
- Cetn3 has G-protein beta/gamma-subunit complex binding [PMID 15347651]
- Cetn3 has microtubule binding; occurs in photoreceptor cell [PMID 18269917]
Other statements:
- Cetn3 (located in centriole (part of photoreceptor cell)) [PMID 24833722]
- Cetn3 (located in centriole) [PMID 12802058]
- Cetn3 (located in ciliary basal body (part of photoreceptor cell)) [PMID 24833722]
- Cetn3 (located in ciliary basal body (part of retina)) [PMID 15347651]
- Cetn3 (located in ciliary transition zone (part of olfactory epithelial cell)) [PMID 22031837]
- Cetn3 (located in photoreceptor connecting cilium (part of photoreceptor cell)) [PMID 24833722]
- Cetn3 (located in photoreceptor connecting cilium (part of retina; part of camera-type eye photoreceptor cell)) [PMID 22031837]
- Cetn3 (located in photoreceptor connecting cilium) [PMID 15347651]